Dusquetide (USAN/INN)
KEGG drug D11751

[Properties]
Formula: C25H47N9O5
Exact mass: 553.3700
Mol weight: 553.70

[Efficacy]
Anti-inflammatory, Immunomodulator

[Comment]
Reduce intensity and duration of tissue damage caused by inflammation cascade and mucositis, increase clearance of bacterial infection

[Cross-references]
CAS: 931395-42-5
PubChem: 405226617
